PHOSPHO-ATOS (cpd29488) in ModelSEED biochemistry

Formed in:
- ATP + ATOS-MONOMER <=> ADP + PHOSPHO-ATOS (rxn28763)
Consumed in:
- ATOC-MONOMER + PHOSPHO-ATOS <=> ATOS-MONOMER + PHOSPHO-ATOC (rxn27726)